Organism: Homo sapiens
Type: enzyme
Location: Cytoplasm; Melanosome
General function: Involved in protein domain specific binding
Specific function: Adapter protein implicated in the regulation of a large spectrum of both general and specialized signaling pathway. Binds to a large number of partners, usually by recognition of a phosphoserine or phosphothreonine motif. Binding generally results in the modulation of the activity of the binding partner
Domains: 14-3-3 (PF00244)

Associated metabolites:
Sepiapterin; Zolpidem

Gene Ontology:
Function: protein domain specific binding; binding; protein binding

References:
PMID 14702039, PMID 15489334, PMID 19608861, PMID 19690332, PMID 18691976, PMID 17081983, PMID 19413330, PMID 17081065, PMID 12665801, PMID 9360956, PMID 15660133, PMID 15696159, PMID 19172738, PMID 1577711, PMID 9512661, PMID 11956222, PMID 12865427, PMID 14578935, PMID 15071501, PMID 15159416, PMID 16114898, PMID 15883165, PMID 15644438, PMID 16376338, PMID 17913709, PMID 14970201, PMID 10488331, PMID 11336675, PMID 16246723, PMID 17235285

Protein: 14-3-3 protein zeta/delta (gene YWHAZ, UniProt P63104, HMDBP02552, locus 8q23.1); also called KCIP-1, Protein kinase C inhibitor protein 1